Nylidrin
Homo sapiens, Comparative Toxicogenomics Database, MeSH D009756

Interactions in context:
- Nylidrin inhibits the reaction [SLC22A2 protein results in increased uptake of 4-(4-dimethylaminostyryl)-1-methylpyridinium] (PMID 21599003)
